MNXR161569: Phospholipid: diacylglycerol acyltransferase (18:2(9Z,12Z)/16:0/16:1(9Z))

Reaction: 1,2-Diacyl-sn-glycerol(18:2(9Z,12Z)/16:0) (MNXM1091552) + Phosphatidylcholine(20:5(5Z,8Z,11Z,14Z,17Z)/16:1(9Z)) (MNXM1093795) = 1-20:5(5Z,8Z,11Z,14Z,17Z)-2-lysophosphatidylcholine (MNXM1091654) + Triacylglycerol (18:2(9Z,12Z)/16:0/16:1(9Z)) (MNXM1094222)
Not balanced or not checked.
Compounds:
- 1,2-Diacyl-sn-glycerol(18:2(9Z,12Z)/16:0) (MNXM1091552; biggM:12dgr182n6160)
- Phosphatidylcholine(20:5(5Z,8Z,11Z,14Z,17Z)/16:1(9Z)) (MNXM1093795; biggM:pc205n31619Z)
- 1-20:5(5Z,8Z,11Z,14Z,17Z)-2-lysophosphatidylcholine (MNXM1091654; biggM:1agpc205)
- Triacylglycerol (18:2(9Z,12Z)/16:0/16:1(9Z)) (MNXM1094222; biggM:tag182n61601619Z)

The same reaction in each source database:
- BiGG PLDAGAT_LNA_PALM_HDE_PC_6_c (Phospholipid: diacylglycerol acyltransferase (18:2(9Z,12Z)/16:0/16:1(9Z))): 1-20:5(5Z,8Z,11Z,14Z,17Z)-2-lysophosphatidylcholine + Triacylglycerol (18:2(9Z,12Z)/16:0/16:1(9Z)) = Phosphatidylcholine(20:5(5Z,8Z,11Z,14Z,17Z)/16:1(9Z)) + 1,2-Diacyl-sn-glycerol(18:2(9Z,12Z)/16:0)
